Pathway figure: The Cancer Stem Phenotype by Long Non-Coding RNAs
Paper: Regulation of the Cancer Stem Phenotype by Long Non-Coding RNAs. Jose Adan Gutierrez-Cruz, et al. Cells. 2022 Aug;11(15):2352. PMC9367355, F3
Possible Homo sapiens genes, matched automatically to the figure's text: SP3, LUCAT1, CBY1, CD44, SOX2, TCF7L2, IGF2BP1
Possible Mus musculus genes, matched automatically to the figure's text: Sp3, Cby1, Cd44, Sox2, Tcf7l2, Igf2bp1, Myc

Caption: Mechanism of action of some stemness regulatory lncRNAs in breast cancer. (A) Lnc408 acts as a guide by recruiting chromatin remodelers to the promoter region of CBY-1, preventing its expression, and allowing the activation of the WNT signaling pathway. (B) LncRNA-KB-1980E6.3 forms an RNA–protein complex that stabilizes the mRNA of the C-MYC oncogene, allowing its translation, which generates the acquisition of some characteristics that define the stem phenotype. (C) LUCAT1 is a lncRNA that acts as a sponge of miR-5582-3P, promoting the activation of the WNT signaling pathway and thus increasing the proportion of CD44+ CD24− cells. (D) Inhibition of LncROPM decreases some of the characteristics that define the stem phenotype, although its mechanism has not yet been elucidated.
